MNXR200956: dGMP:L-aspartate ligase (ADP-forming)

Reaction: (2S)-2-amino-2'-deoxyadenylo-succinate (MNXM1129320) + 2 H(+) (MNXM1) + ADP (MNXM40333) + phosphate (MNXM9) = L-aspartate (MNXM1364497) + ATP (MNXM3) + dGMP (MNXM736654)
Mass and charge balanced.
Compounds:
- (2S)-2-amino-2'-deoxyadenylo-succinate (MNXM1129320; chebi:172924), C14H15N6O10P, charge -4, SMILES NC1=NC2=C(N=CN2[C@H]2C[C@H](O)[C@@H](COP(=O)([O-])[O-])O2)C(N[C@@H](CC(=O)[O-])C(=O)[O-])=N1
- H(+) (MNXM1; mnx:PROTON), H, charge 1, SMILES [H+]
- ADP (MNXM40333; chebi:456216), C10H12N5O10P2, charge -3, SMILES NC1=NC=NC2=C1N=CN2[C@@H]1O[C@H](COP(=O)([O-])OP(=O)([O-])[O-])[C@@H](O)[C@H]1O
- phosphate (MNXM9; chebi:43474), HO4P, charge -2, SMILES [H]OP(=O)([O-])[O-]
- L-aspartate (MNXM1364497; chebi:29991), C4H6NO4, charge -1, SMILES [NH3+][C@@H](CC(=O)[O-])C(=O)[O-]
- ATP (MNXM3; chebi:30616), C10H12N5O13P3, charge -4, SMILES NC1=NC=NC2=C1N=CN2[C@@H]1O[C@H](COP(=O)([O-])OP(=O)([O-])OP(=O)([O-])[O-])[C@@H](O)[C@H]1O
- dGMP (MNXM736654; chebi:57673), C10H12N5O7P, charge -2, SMILES NC1=NC2=C(N=CN2[C@H]2C[C@H](O)[C@@H](COP(=O)([O-])[O-])O2)C(=O)N1
EC numbers: 6.3.4.25 (2-amino-2'-deoxyadenylo-succinate synthase)

The same reaction in each source database:
- KEGG R12786 (dGMP:L-aspartate ligase (ADP-forming)): ATP + dGMP + L-Aspartate <=> ADP + Orthophosphate + N6-Succino-2-amino-2'-deoxyadenylate
- MetaCyc RXN-22496: L-aspartate + dGMP + ATP => 2-amino-2'-deoxy-N6-[(2S)-succino]adenylate + phosphate + ADP + 2 H+
- Rhea 67628: dGMP + L-aspartate + ATP = (2S)-2-amino-2'-deoxyadenylo-succinate + ADP + phosphate + 2 H(+)
